A biochemical reaction

[Equation]
L-Cystine + 2 Glutathione <=> Glutathione disulfide + 2 L-Cysteine

[Compounds]
- Glutathione (C00051, C10H17N3O6S)
- L-Cysteine (C00097, C3H7NO2S)
- Glutathione disulfide (C00127, C20H32N6O12S2)
- L-Cystine (C00491, C6H12N2O4S2)

[Substrate-product pairs]
- Glutathione / Glutathione disulfide (RC00011)
- L-Cysteine / L-Cystine (RC00011)

[Pathways]
- Cysteine and methionine metabolism (map00270)
- Metabolic pathways (map01100)

The reaction described above: glutathione:L-cystine oxidoreductase
KEGG reaction R01113

[Enzymes]
- glutathione---cystine transhydrogenase (EC 1.8.4.4)
